MNXR159752: NADPHX epimerase

Reaction: (R)-NADPHX = (S)-NADPHX
Not balanced or not checked.

The same reaction in each source database:
- BiGG NADPHXE (NADPHX epimerase): (S)-NADPHX = (R)-NADPHX
